Increase, DNA damage leads to Increase, Cell cycle arrest
Key event relationship 3806, AOP-Wiki
Upstream event: Increase, DNA damage
Downstream event: Increase, Cell cycle arrest

Part of:
- Binding and activation of AhR lead to cardiovascular aging (AOP 645)